# D-tagatose-1-phosphate kinase
EC 2.7.1.234
Class: Transferases > Transferring phosphorus-containing groups > Phosphotransferases with an alcohol group as acceptor
Systematic name: ATP:D-tagatopyranse-1-phosphate 6-phosphotransferase
Also called: TagK

[Reaction]
ATP + D-tagatopyranose 1-phosphate = ADP + D-tagatofuranose 1,6-bisphosphate

[Reactions in KEGG]
ATP + D-Tagatopyranose 1-phosphate <=> ADP + D-Tagatose 1,6-bisphosphate (R12940)

[Substrates]
ATP; D-tagatopyranose 1-phosphate

[Products]
ADP; D-tagatofuranose 1,6-bisphosphate

[Comment]
The enzyme, which has been purified from the bacteria Klebsiella oxytoca and Bacillus licheniformis, is part of a D-tagatose catabolic pathway. The substrate, which occurs in a pyranose form in solution, undergoes a change to the furanose conformation after binding to the enzyme, in order to permit phosphorylation at C-6.

[Orthologs]
D-tagatose-1-phosphate kinase (tagK, K25602)

[History]
EC 2.7.1.234 created 2021

[References]
Shakeri-Garakani A et al. The genes and enzymes for the catabolism of galactitol, D-tagatose, and related carbohydrates in Klebsiella oxytoca M5a1 and other enteric bacteria display convergent evolution. Mol Genet Genomics 271:717-28 (2004) PMID:15257457
Van der Heiden E et al. A pathway closely related to the (D)-tagatose pathway of gram-negative enterobacteria identified in the gram-positive bacterium Bacillus licheniformis. Appl Environ Microbiol 79:3511-5 (2013) PMID:23524682
Van der Heiden E et al. Synthesis and Physicochemical Characterization of D-Tagatose-1-Phosphate: The Substrate of the Tagatose-1-Phosphate Kinase in the Phosphotransferase System-Mediated D-Tagatose Catabolic Pathway of Bacillus licheniformis. J Mol Microbiol Biotechnol 25:106-19 (2015) PMID:26159072
